Pathway figure: EXT/HSPG pathway involved in both peripheral and central chondrosarcomas
Paper: Aberrant Heparan Sulfate Proteoglycan Localization, Despite Normal Exostosin, in Central Chondrosarcoma. Yvonne M. Schrage, et al. Am J Pathol. 2009 Mar;174(3):979-988. PMC2665757, F6
Automatic matches of the figure's words to Homo sapiens gene names (unchecked): EXT2, EXT1, IHH

Caption: Overview of the EXT/HSPG pathway involved in both peripheral and central chondrosarcomas. Despite the absence of EXT alterations in central chondrosarcomas there is cytoplasmic retention of HSPGs, which is similar to peripheral chondrosarcomas and nuclear SDC2 localization that was specific for central chondrosarcomas. In addition, whereas IHH signaling decreased with grade in peripheral chondrosarcomas, it is still active in high-grade central chondrosarcomas. Active canonical WNT signaling might be important for the transition from benign to malignant central cartilaginous tumor type, however it is not crucial for tumor progression, whereas TGF-β is. Our results therefore suggest that disturbed HSPG function is involved in the histogenesis of both central and peripheral chondrosarcoma, although different steps in HSPG biosynthesis seem affected. (Figure based on Hameetman et al.).
